MNXR148521: 3-sn-phosphatidyl-L-serine sn-1 acylhydrolase

Reaction: 2-Acyl-sn-glycero-3-phosphoserine (MNXM1107731) + Fatty acid (MNXM739606) = Phosphatidylserine (MNXM1108036) + H2O (WATER)
Not balanced or not checked.
EC numbers: 3.1.1.111 (phosphatidylserine sn-1 acylhydrolase); 3.1.1.32 (phospholipase A1)

The same reaction in each source database:
- KEGG R04034 (3-sn-phosphatidyl-L-serine sn-1 acylhydrolase): Phosphatidylserine + H2O <=> 2-Acyl-sn-glycero-3-phosphoserine + Fatty acid
